Photosynthesis in an organism that the file does not name
Subsystem of Published model iSyn669, a genome-scale metabolic model of an organism that the file does not name. It holds 2 reactions.
The model file names no subsystems; reactions are grouped by the subsystem or pathway that their identifiers have in BiGG, VMH, KEGG or MetaCyc, so a group may be only a fragment of its pathway.

reaction | equation | compartment | EC | gene rule | PMID
PSII: Photosystem II | 2 H2O + 4 H+ + 2 PSII + 2 photonII => 4 H+_thylac + O2 + 2 PSII* | cell | - | - | -
PSI: Photosystem I (plastocyanin) | PC* + PSI + photonI => PC + PSI* | cell | - | - | -